Krueppel-like factor 8 (gene KLF8, UniProt O95600, HMDBP12792); also called Basic krueppel-like factor 3, Zinc finger protein 741

Organism: Homo sapiens
Specific function: Transcriptional repressor and activator. Binds to CACCC-boxes promoter elements. Also binds the GT-box of cyclin D1 promoter and mediates cell cycle progression at G(1) phase as a downstream target of focal adhesion kinase (FAK).
Domains: zf-C2H2 (PF00096)

Associated metabolites
Cyclin D1

Gene Ontology
Biological process: negative regulation of transcription from RNA polymerase II promoter; regulation of transcription from RNA polymerase II promoter
Cellular component: cytosol; nucleoplasm; chromatin; aggresome
Molecular function: metal ion binding; RNA polymerase II core promoter proximal region sequence-specific DNA binding; DNA-binding transcription factor activity, RNA polymerase II-specific; DNA-binding transcription repressor activity, RNA polymerase II-specific

References
PMID 14702039, PMID 15489334, PMID 15772651, PMID 17974005, PMID 16617055, PMID 23134681, PMID 10756197, PMID 12820964, PMID 31375868